2-carboxy-D-arabinitol-1-phosphatase
KEGG ortholog K22200
EC: 3.1.3.63

Functional classification
- KEGG Orthology (KO) > Not Included in Pathway or Brite > Unclassified: metabolism > Enzymes with EC numbers
- Enzymes > 3. Hydrolases > 3.1  Acting on ester bonds > 3.1.3  Phosphoric-monoester hydrolases > 3.1.3.63  2-carboxy-D-arabinitol-1-phosphatase

Genes in model organisms
- Arabidopsis thaliana (thale cress): AT5G22620
- Oryza sativa japonica (Japanese rice): 4349782

Cross-references
- GO: 0047538

References
- Andralojc PJ et al. 2-Carboxy-D-arabinitol 1-phosphate (CA1P) phosphatase: evidence for a wider role in plant Rubisco regulation. Biochem J 442:733-42 (2012) doi:10.1042/BJ20111443
